Caption: Overview of the effect of tripeptide GPE on the ERK signaling pathway. Growth factors such as (e.g., VEGF, platelet-derived growth factor [PDGF] bind to a receptor tyrosine kinase (RTK) on the cell membrane, causing autophosphorylation of the receptor, thus creating docking sites for intracellular signaling proteins. Growth factor receptor-bound protein 2 (GRB2), an adaptor protein, binds to the receptor and recruits Son of Sevenless (SOS), a guanine nucleotide exchange factor (GEF). SOS activates Ras, a small guanosine triphosphatase (GTPase), by exchanging guanosine diphosphate (GDP) for guanosine triphosphate (GTP). This triggers the MAPK cascade, such that Ras-GTP activates Raf [also called MAPK kinase kinase (MAPKKK)], which in turn activates MEK1/2 [MAPK kinase (MAPKK)]. Activated MEK1/2 then activates ERK1/2 (MAPK). Once activated, ERK1/2 is transferred to the nucleus, where it phosphorylates transcription factors such as c-Myc and c-Fos, leading to the expression of genes responsible for cellular regulations such as cell proliferation, differentiation, and migration. Illustration created with BioRender.com
Paper: Exploring the Role of Tripeptides in Wound Healing and Skin Regeneration: A Comprehensive Review. Siti Balqis Adnan, et al. Int J Med Sci. 2025;22(16). PMC12595317, F6
Pathway figure: Effect of tripeptide GPE on the ERK signaling pathway
